Pathway figure: KEGG pathway enrichment analysis of methylated regions–
Paper: DNA methylation of antisense noncoding RNA in the INK locus (ANRIL) is associated with coronary artery disease in a Chinese population. Chen-Hui Zhao, et al. Sci Rep. 2019;9:15340. PMC6814794, F9
Automatic matches of the figure's words to Homo sapiens gene names (unchecked): TNF, CASP3, FADD, CA12, FAS, AGL, IL6, TRADD, FOS, JUN, MNG3, MMP14, IK, MLKL, SELE, PTGS2, TRAF2, TRAF3, ITCH, NEB
